A KEGG ortholog group

Pathways
- mRNA surveillance pathway (map03015)
- Influenza A (map05164)

Diseases
- Oculopharyngeal muscular dystrophy (H00704)

Functional classification
- KEGG Orthology (KO) > Brite Hierarchies > Protein families: genetic information processing > Messenger RNA biogenesis
- Messenger RNA biogenesis > Eukaryotic type > mRNA surveillance and transport factors > Transport factors > Other transport factors

The ortholog described above: polyadenylate-binding protein 2
KEGG ortholog K14396
Symbol: PABPN1, PABP2

Genes in model organisms
- Homo sapiens (human): BCL2L2-PABPN1, PABPN1L, PABPN1
- Mus musculus (house mouse): Pabpn1l, Pabpn1
- Drosophila melanogaster (fruit fly): Pabp2
- Caenorhabditis elegans (nematode): pabp-2, EEED8.12, EEED8.4, sgnh-1
- Saccharomyces cerevisiae (budding yeast): SGN1
- Arabidopsis thaliana (thale cress): AT5G10350, PABN1, AT5G65260
- Rattus norvegicus (rat): Pabpn1, Pabpn1l
- Danio rerio (zebrafish): pabpn1, pabpn1l
- Schizosaccharomyces pombe (fission yeast): pab2
- Oryza sativa japonica (Japanese rice): 4330785, 4340509

References
- Fan X et al. Oligomerization of polyalanine expanded PABPN1 facilitates nuclear protein aggregation that is associated with cell death. Hum Mol Genet 10:2341-51 (2001) doi:10.1093/hmg/10.21.2341
- Benoit B et al. The Drosophila poly(A)-binding protein II is ubiquitous throughout Drosophila development and has the same function in mRNA polyadenylation as its bovine homolog in vitro. Nucleic Acids Res 27:3771-8 (1999) doi:10.1093/nar/27.19.3771
- Brais B et al. Short GCG expansions in the PABP2 gene cause oculopharyngeal muscular dystrophy. Nat Genet 18:164-7 (1998) PMID:9462747
